# MCFD2 protein (gene MCFD2, UniProt A6QQ22, BMDBP02722)

Organism: Bos taurus
Type: enzyme
General function: Involved in calcium ion binding

## Associated metabolites
Calcium